Organism: Homo sapiens
Source: DisGeNet, disease

Members (24):
1. A2M, AHCY, ANKS1B, ANXA5, APOE, ASMT, ATP7B, BHMT, CAMK2A, CP, CXCL8, HAMP, IL10, IL6, LOX, LOXL2, NDUFB7, PPP3CA, PPP3CB, PRNP, SDHAF2, SNCA, TIMP1, TNF

Category: Hepatic Form of Wilson Disease